Source: MiMeDB, the Microbial Metabolites Database

Reactions (main precursor => main product)
CL(15:1(9Z)/16:0/16:1(9Z)/23:1(11Z)) => 2-MLCL(15:1(9Z)/0:0/16:1(9Z)/23:1(11Z)); enzyme: Cardiolipin-specific deacylase 1, mitochondrial; found in 2 microbes, among them Saccharomyces cerevisiae, Schizosaccharomyces pombe; source RHEA
CL(15:1(9Z)/16:0/16:1(9Z)/23:1(9Z)) => 2-MLCL(15:1(9Z)/0:0/16:1(9Z)/23:1(9Z)); enzyme: Cardiolipin-specific deacylase 1, mitochondrial; found in 2 microbes, among them Saccharomyces cerevisiae, Schizosaccharomyces pombe; source RHEA
CL(15:1(9Z)/16:0/16:1(9Z)/25:0) => 2-MLCL(15:1(9Z)/0:0/16:1(9Z)/25:0); enzyme: Cardiolipin-specific deacylase 1, mitochondrial; found in 2 microbes, among them Saccharomyces cerevisiae, Schizosaccharomyces pombe; source RHEA
CL(15:1(9Z)/16:0/16:1(9Z)/25:1(11Z)) => 2-MLCL(15:1(9Z)/0:0/16:1(9Z)/25:1(11Z)); enzyme: Cardiolipin-specific deacylase 1, mitochondrial; found in 2 microbes, among them Saccharomyces cerevisiae, Schizosaccharomyces pombe; source RHEA
CL(15:1(9Z)/16:0/16:1(9Z)/25:1(9Z)) => 2-MLCL(15:1(9Z)/0:0/16:1(9Z)/25:1(9Z)); enzyme: Cardiolipin-specific deacylase 1, mitochondrial; found in 2 microbes, among them Saccharomyces cerevisiae, Schizosaccharomyces pombe; source RHEA
CL(15:1(9Z)/16:0/18:0/23:1(11Z)) => 2-MLCL(18:0/23:1(11Z)/15:1(9Z)/0:0); enzyme: Cardiolipin-specific deacylase 1, mitochondrial; found in 2 microbes, among them Saccharomyces cerevisiae, Schizosaccharomyces pombe; source RHEA
CL(15:1(9Z)/16:0/18:0/23:1(9Z)) => 2-MLCL(18:0/23:1(9Z)/15:1(9Z)/0:0); enzyme: Cardiolipin-specific deacylase 1, mitochondrial; found in 2 microbes, among them Saccharomyces cerevisiae, Schizosaccharomyces pombe; source RHEA
CL(15:1(9Z)/16:0/18:1(11Z)/23:1(11Z)) => 2-MLCL(18:1(11Z)/23:1(11Z)/15:1(9Z)/0:0); enzyme: Cardiolipin-specific deacylase 1, mitochondrial; found in 2 microbes, among them Saccharomyces cerevisiae, Schizosaccharomyces pombe; source RHEA
CL(15:1(9Z)/16:0/18:1(11Z)/23:1(9Z)) => 2-MLCL(18:1(11Z)/23:1(9Z)/15:1(9Z)/0:0); enzyme: Cardiolipin-specific deacylase 1, mitochondrial; found in 2 microbes, among them Saccharomyces cerevisiae, Schizosaccharomyces pombe; source RHEA
CL(15:1(9Z)/16:0/18:1(9Z)/23:1(11Z)) => 2-MLCL(18:1(9Z)/23:1(11Z)/15:1(9Z)/0:0); enzyme: Cardiolipin-specific deacylase 1, mitochondrial; found in 2 microbes, among them Saccharomyces cerevisiae, Schizosaccharomyces pombe; source RHEA
CL(15:1(9Z)/16:0/18:1(9Z)/23:1(9Z)) => 2-MLCL(18:1(9Z)/23:1(9Z)/15:1(9Z)/0:0); enzyme: Cardiolipin-specific deacylase 1, mitochondrial; found in 2 microbes, among them Saccharomyces cerevisiae, Schizosaccharomyces pombe; source RHEA
CL(15:1(9Z)/16:1(11Z)/15:1(11Z)/16:1(11Z)) => 2-MLCL(15:1(9Z)/0:0/15:1(11Z)/16:1(11Z)); enzyme: Cardiolipin-specific deacylase 1, mitochondrial; found in 2 microbes, among them Saccharomyces cerevisiae, Schizosaccharomyces pombe; source RHEA
CL(15:1(9Z)/16:1(11Z)/15:1(11Z)/16:1(9Z)) => 2-MLCL(15:1(9Z)/0:0/15:1(11Z)/16:1(9Z)); enzyme: Cardiolipin-specific deacylase 1, mitochondrial; found in 2 microbes, among them Saccharomyces cerevisiae, Schizosaccharomyces pombe; source RHEA
CL(15:1(9Z)/16:1(11Z)/15:1(9Z)/16:1(11Z)) => 2-MLCL(15:1(9Z)/0:0/15:1(9Z)/16:1(11Z)); enzyme: Cardiolipin-specific deacylase 1, mitochondrial; found in 2 microbes, among them Saccharomyces cerevisiae, Schizosaccharomyces pombe; source RHEA
CL(15:1(9Z)/16:1(11Z)/15:1(9Z)/16:1(9Z)) => 2-MLCL(15:1(9Z)/16:1(11Z)/15:1(9Z)/0:0); enzyme: Cardiolipin-specific deacylase 1, mitochondrial; found in 2 microbes, among them Saccharomyces cerevisiae, Schizosaccharomyces pombe; source RHEA
CL(15:1(9Z)/16:1(11Z)/16:1(11Z)/23:1(11Z)) => 2-MLCL(15:1(9Z)/0:0/16:1(11Z)/23:1(11Z)); enzyme: Cardiolipin-specific deacylase 1, mitochondrial; found in 2 microbes, among them Saccharomyces cerevisiae, Schizosaccharomyces pombe; source RHEA
CL(15:1(9Z)/16:1(11Z)/16:1(11Z)/23:1(9Z)) => 2-MLCL(15:1(9Z)/0:0/16:1(11Z)/23:1(9Z)); enzyme: Cardiolipin-specific deacylase 1, mitochondrial; found in 2 microbes, among them Saccharomyces cerevisiae, Schizosaccharomyces pombe; source RHEA
CL(15:1(9Z)/16:1(11Z)/16:1(11Z)/25:0) => 2-MLCL(15:1(9Z)/0:0/16:1(11Z)/25:0); enzyme: Cardiolipin-specific deacylase 1, mitochondrial; found in 2 microbes, among them Saccharomyces cerevisiae, Schizosaccharomyces pombe; source RHEA
CL(15:1(9Z)/16:1(11Z)/16:1(11Z)/25:1(11Z)) => 2-MLCL(15:1(9Z)/0:0/16:1(11Z)/25:1(11Z)); enzyme: Cardiolipin-specific deacylase 1, mitochondrial; found in 2 microbes, among them Saccharomyces cerevisiae, Schizosaccharomyces pombe; source RHEA
CL(15:1(9Z)/16:1(11Z)/16:1(11Z)/25:1(9Z)) => 2-MLCL(15:1(9Z)/0:0/16:1(11Z)/25:1(9Z)); enzyme: Cardiolipin-specific deacylase 1, mitochondrial; found in 2 microbes, among them Saccharomyces cerevisiae, Schizosaccharomyces pombe; source RHEA
CL(15:1(9Z)/16:1(11Z)/16:1(9Z)/23:1(11Z)) => 2-MLCL(15:1(9Z)/0:0/16:1(9Z)/23:1(11Z)); enzyme: Cardiolipin-specific deacylase 1, mitochondrial; found in 2 microbes, among them Saccharomyces cerevisiae, Schizosaccharomyces pombe; source RHEA
CL(15:1(9Z)/16:1(11Z)/16:1(9Z)/23:1(9Z)) => 2-MLCL(15:1(9Z)/0:0/16:1(9Z)/23:1(9Z)); enzyme: Cardiolipin-specific deacylase 1, mitochondrial; found in 2 microbes, among them Saccharomyces cerevisiae, Schizosaccharomyces pombe; source RHEA
CL(15:1(9Z)/16:1(11Z)/16:1(9Z)/25:0) => 2-MLCL(15:1(9Z)/0:0/16:1(9Z)/25:0); enzyme: Cardiolipin-specific deacylase 1, mitochondrial; found in 2 microbes, among them Saccharomyces cerevisiae, Schizosaccharomyces pombe; source RHEA
CL(15:1(9Z)/16:1(11Z)/16:1(9Z)/25:1(11Z)) => 2-MLCL(15:1(9Z)/0:0/16:1(9Z)/25:1(11Z)); enzyme: Cardiolipin-specific deacylase 1, mitochondrial; found in 2 microbes, among them Saccharomyces cerevisiae, Schizosaccharomyces pombe; source RHEA
CL(15:1(9Z)/16:1(11Z)/16:1(9Z)/25:1(9Z)) => 2-MLCL(15:1(9Z)/0:0/16:1(9Z)/25:1(9Z)); enzyme: Cardiolipin-specific deacylase 1, mitochondrial; found in 2 microbes, among them Saccharomyces cerevisiae, Schizosaccharomyces pombe; source RHEA
CL(15:1(9Z)/16:1(11Z)/18:0/23:1(11Z)) => 2-MLCL(18:0/23:1(11Z)/15:1(9Z)/0:0); enzyme: Cardiolipin-specific deacylase 1, mitochondrial; found in 2 microbes, among them Saccharomyces cerevisiae, Schizosaccharomyces pombe; source RHEA
CL(15:1(9Z)/16:1(11Z)/18:0/23:1(9Z)) => 2-MLCL(18:0/23:1(9Z)/15:1(9Z)/0:0); enzyme: Cardiolipin-specific deacylase 1, mitochondrial; found in 2 microbes, among them Saccharomyces cerevisiae, Schizosaccharomyces pombe; source RHEA
CL(15:1(9Z)/16:1(11Z)/18:1(11Z)/23:1(11Z)) => 2-MLCL(18:1(11Z)/23:1(11Z)/15:1(9Z)/0:0); enzyme: Cardiolipin-specific deacylase 1, mitochondrial; found in 2 microbes, among them Saccharomyces cerevisiae, Schizosaccharomyces pombe; source RHEA
CL(15:1(9Z)/16:1(11Z)/18:1(11Z)/23:1(9Z)) => 2-MLCL(18:1(11Z)/23:1(9Z)/15:1(9Z)/0:0); enzyme: Cardiolipin-specific deacylase 1, mitochondrial; found in 2 microbes, among them Saccharomyces cerevisiae, Schizosaccharomyces pombe; source RHEA
CL(15:1(9Z)/16:1(11Z)/18:1(9Z)/23:1(11Z)) => 2-MLCL(18:1(9Z)/23:1(11Z)/15:1(9Z)/0:0); enzyme: Cardiolipin-specific deacylase 1, mitochondrial; found in 2 microbes, among them Saccharomyces cerevisiae, Schizosaccharomyces pombe; source RHEA
CL(15:1(9Z)/16:1(11Z)/18:1(9Z)/23:1(9Z)) => 2-MLCL(18:1(9Z)/23:1(9Z)/15:1(9Z)/0:0); enzyme: Cardiolipin-specific deacylase 1, mitochondrial; found in 2 microbes, among them Saccharomyces cerevisiae, Schizosaccharomyces pombe; source RHEA
CL(15:1(9Z)/16:1(9Z)/15:1(11Z)/16:1(11Z)) => 2-MLCL(15:1(9Z)/0:0/15:1(11Z)/16:1(11Z)); enzyme: Cardiolipin-specific deacylase 1, mitochondrial; found in 2 microbes, among them Saccharomyces cerevisiae, Schizosaccharomyces pombe; source RHEA
CL(15:1(9Z)/16:1(9Z)/15:1(11Z)/16:1(9Z)) => 2-MLCL(15:1(9Z)/0:0/15:1(11Z)/16:1(9Z)); enzyme: Cardiolipin-specific deacylase 1, mitochondrial; found in 2 microbes, among them Saccharomyces cerevisiae, Schizosaccharomyces pombe; source RHEA
CL(15:1(9Z)/16:1(9Z)/15:1(9Z)/16:1(11Z)) => 2-MLCL(15:1(9Z)/16:1(11Z)/15:1(9Z)/0:0); enzyme: Cardiolipin-specific deacylase 1, mitochondrial; found in 2 microbes, among them Saccharomyces cerevisiae, Schizosaccharomyces pombe; source RHEA
CL(15:1(9Z)/16:1(9Z)/15:1(9Z)/16:1(9Z)) => 2-MLCL(15:1(9Z)/0:0/15:1(9Z)/16:1(9Z)); enzyme: Cardiolipin-specific deacylase 1, mitochondrial; found in 2 microbes, among them Saccharomyces cerevisiae, Schizosaccharomyces pombe; source RHEA
CL(15:1(9Z)/16:1(9Z)/16:1(11Z)/23:1(11Z)) => 2-MLCL(15:1(9Z)/0:0/16:1(11Z)/23:1(11Z)); enzyme: Cardiolipin-specific deacylase 1, mitochondrial; found in 2 microbes, among them Saccharomyces cerevisiae, Schizosaccharomyces pombe; source RHEA
CL(15:1(9Z)/16:1(9Z)/16:1(11Z)/23:1(9Z)) => 2-MLCL(15:1(9Z)/0:0/16:1(11Z)/23:1(9Z)); enzyme: Cardiolipin-specific deacylase 1, mitochondrial; found in 2 microbes, among them Saccharomyces cerevisiae, Schizosaccharomyces pombe; source RHEA
CL(15:1(9Z)/16:1(9Z)/16:1(11Z)/25:0) => 2-MLCL(15:1(9Z)/0:0/16:1(11Z)/25:0); enzyme: Cardiolipin-specific deacylase 1, mitochondrial; found in 2 microbes, among them Saccharomyces cerevisiae, Schizosaccharomyces pombe; source RHEA
CL(15:1(9Z)/16:1(9Z)/16:1(11Z)/25:1(11Z)) => 2-MLCL(15:1(9Z)/0:0/16:1(11Z)/25:1(11Z)); enzyme: Cardiolipin-specific deacylase 1, mitochondrial; found in 2 microbes, among them Saccharomyces cerevisiae, Schizosaccharomyces pombe; source RHEA
CL(15:1(9Z)/16:1(9Z)/16:1(11Z)/25:1(9Z)) => 2-MLCL(15:1(9Z)/0:0/16:1(11Z)/25:1(9Z)); enzyme: Cardiolipin-specific deacylase 1, mitochondrial; found in 2 microbes, among them Saccharomyces cerevisiae, Schizosaccharomyces pombe; source RHEA
CL(15:1(9Z)/16:1(9Z)/16:1(9Z)/23:1(11Z)) => 2-MLCL(15:1(9Z)/0:0/16:1(9Z)/23:1(11Z)); enzyme: Cardiolipin-specific deacylase 1, mitochondrial; found in 2 microbes, among them Saccharomyces cerevisiae, Schizosaccharomyces pombe; source RHEA
CL(15:1(9Z)/16:1(9Z)/16:1(9Z)/23:1(9Z)) => 2-MLCL(15:1(9Z)/0:0/16:1(9Z)/23:1(9Z)); enzyme: Cardiolipin-specific deacylase 1, mitochondrial; found in 2 microbes, among them Saccharomyces cerevisiae, Schizosaccharomyces pombe; source RHEA
CL(15:1(9Z)/16:1(9Z)/16:1(9Z)/25:0) => 2-MLCL(15:1(9Z)/0:0/16:1(9Z)/25:0); enzyme: Cardiolipin-specific deacylase 1, mitochondrial; found in 2 microbes, among them Saccharomyces cerevisiae, Schizosaccharomyces pombe; source RHEA
CL(15:1(9Z)/16:1(9Z)/16:1(9Z)/25:1(11Z)) => 2-MLCL(15:1(9Z)/0:0/16:1(9Z)/25:1(11Z)); enzyme: Cardiolipin-specific deacylase 1, mitochondrial; found in 2 microbes, among them Saccharomyces cerevisiae, Schizosaccharomyces pombe; source RHEA
CL(15:1(9Z)/16:1(9Z)/16:1(9Z)/25:1(9Z)) => 2-MLCL(15:1(9Z)/0:0/16:1(9Z)/25:1(9Z)); enzyme: Cardiolipin-specific deacylase 1, mitochondrial; found in 2 microbes, among them Saccharomyces cerevisiae, Schizosaccharomyces pombe; source RHEA
CL(15:1(9Z)/16:1(9Z)/18:0/23:1(11Z)) => 2-MLCL(18:0/23:1(11Z)/15:1(9Z)/0:0); enzyme: Cardiolipin-specific deacylase 1, mitochondrial; found in 2 microbes, among them Saccharomyces cerevisiae, Schizosaccharomyces pombe; source RHEA
CL(15:1(9Z)/16:1(9Z)/18:0/23:1(9Z)) => 2-MLCL(18:0/23:1(9Z)/15:1(9Z)/0:0); enzyme: Cardiolipin-specific deacylase 1, mitochondrial; found in 2 microbes, among them Saccharomyces cerevisiae, Schizosaccharomyces pombe; source RHEA
CL(15:1(9Z)/16:1(9Z)/18:1(11Z)/23:1(11Z)) => 2-MLCL(18:1(11Z)/23:1(11Z)/15:1(9Z)/0:0); enzyme: Cardiolipin-specific deacylase 1, mitochondrial; found in 2 microbes, among them Saccharomyces cerevisiae, Schizosaccharomyces pombe; source RHEA
CL(15:1(9Z)/16:1(9Z)/18:1(11Z)/23:1(9Z)) => 2-MLCL(18:1(11Z)/23:1(9Z)/15:1(9Z)/0:0); enzyme: Cardiolipin-specific deacylase 1, mitochondrial; found in 2 microbes, among them Saccharomyces cerevisiae, Schizosaccharomyces pombe; source RHEA
CL(15:1(9Z)/16:1(9Z)/18:1(9Z)/23:1(11Z)) => 2-MLCL(18:1(9Z)/23:1(11Z)/15:1(9Z)/0:0); enzyme: Cardiolipin-specific deacylase 1, mitochondrial; found in 2 microbes, among them Saccharomyces cerevisiae, Schizosaccharomyces pombe; source RHEA
CL(15:1(9Z)/16:1(9Z)/18:1(9Z)/23:1(9Z)) => 2-MLCL(18:1(9Z)/23:1(9Z)/15:1(9Z)/0:0); enzyme: Cardiolipin-specific deacylase 1, mitochondrial; found in 2 microbes, among them Saccharomyces cerevisiae, Schizosaccharomyces pombe; source RHEA
CL(15:1(9Z)/18:0/15:1(11Z)/18:0) => 2-MLCL(15:1(9Z)/0:0/15:1(11Z)/18:0); enzyme: Cardiolipin-specific deacylase 1, mitochondrial; found in 2 microbes, among them Saccharomyces cerevisiae, Schizosaccharomyces pombe; source RHEA
CL(15:1(9Z)/18:0/15:1(9Z)/18:0) => 2-MLCL(15:1(9Z)/0:0/15:1(9Z)/18:0); enzyme: Cardiolipin-specific deacylase 1, mitochondrial; found in 2 microbes, among them Saccharomyces cerevisiae, Schizosaccharomyces pombe; source RHEA
CL(15:1(9Z)/18:1(11Z)/15:1(11Z)/18:1(11Z)) => 2-MLCL(15:1(9Z)/0:0/15:1(11Z)/18:1(11Z)); enzyme: Cardiolipin-specific deacylase 1, mitochondrial; found in 2 microbes, among them Saccharomyces cerevisiae, Schizosaccharomyces pombe; source RHEA
CL(15:1(9Z)/18:1(11Z)/15:1(11Z)/18:1(9Z)) => 2-MLCL(15:1(9Z)/0:0/15:1(11Z)/18:1(9Z)); enzyme: Cardiolipin-specific deacylase 1, mitochondrial; found in 2 microbes, among them Saccharomyces cerevisiae, Schizosaccharomyces pombe; source RHEA
CL(15:1(9Z)/18:1(11Z)/15:1(9Z)/18:1(11Z)) => 2-MLCL(15:1(9Z)/0:0/15:1(9Z)/18:1(11Z)); enzyme: Cardiolipin-specific deacylase 1, mitochondrial; found in 2 microbes, among them Saccharomyces cerevisiae, Schizosaccharomyces pombe; source RHEA
CL(15:1(9Z)/18:1(11Z)/15:1(9Z)/18:1(9Z)) => 2-MLCL(15:1(9Z)/18:1(11Z)/15:1(9Z)/0:0); enzyme: Cardiolipin-specific deacylase 1, mitochondrial; found in 2 microbes, among them Saccharomyces cerevisiae, Schizosaccharomyces pombe; source RHEA
CL(15:1(9Z)/18:1(9Z)/15:1(11Z)/18:1(11Z)) => 2-MLCL(15:1(9Z)/0:0/15:1(11Z)/18:1(11Z)); enzyme: Cardiolipin-specific deacylase 1, mitochondrial; found in 2 microbes, among them Saccharomyces cerevisiae, Schizosaccharomyces pombe; source RHEA
CL(15:1(9Z)/18:1(9Z)/15:1(11Z)/18:1(9Z)) => 2-MLCL(15:1(9Z)/0:0/15:1(11Z)/18:1(9Z)); enzyme: Cardiolipin-specific deacylase 1, mitochondrial; found in 2 microbes, among them Saccharomyces cerevisiae, Schizosaccharomyces pombe; source RHEA
CL(15:1(9Z)/18:1(9Z)/15:1(9Z)/18:1(11Z)) => 2-MLCL(15:1(9Z)/18:1(11Z)/15:1(9Z)/0:0); enzyme: Cardiolipin-specific deacylase 1, mitochondrial; found in 2 microbes, among them Saccharomyces cerevisiae, Schizosaccharomyces pombe; source RHEA
CL(15:1(9Z)/18:1(9Z)/15:1(9Z)/18:1(9Z)) => 2-MLCL(15:1(9Z)/0:0/15:1(9Z)/18:1(9Z)); enzyme: Cardiolipin-specific deacylase 1, mitochondrial; found in 2 microbes, among them Saccharomyces cerevisiae, Schizosaccharomyces pombe; source RHEA
CL(15:1(9Z)/20:0/15:1(11Z)/20:0) => 2-MLCL(15:1(9Z)/0:0/15:1(11Z)/20:0); enzyme: Cardiolipin-specific deacylase 1, mitochondrial; found in 2 microbes, among them Saccharomyces cerevisiae, Schizosaccharomyces pombe; source RHEA
CL(15:1(9Z)/20:0/15:1(9Z)/20:0) => 2-MLCL(15:1(9Z)/0:0/15:1(9Z)/20:0); enzyme: Cardiolipin-specific deacylase 1, mitochondrial; found in 2 microbes; source RHEA
CL(15:1(9Z)/20:1(11Z)/15:1(11Z)/20:1(11Z)) => 2-MLCL(15:1(9Z)/0:0/15:1(11Z)/20:1(11Z)); enzyme: Cardiolipin-specific deacylase 1, mitochondrial; found in 2 microbes; source RHEA
CL(15:1(9Z)/20:1(11Z)/15:1(11Z)/20:1(13Z)) => 2-MLCL(15:1(9Z)/0:0/15:1(11Z)/20:1(13Z)); enzyme: Cardiolipin-specific deacylase 1, mitochondrial; found in 2 microbes, among them Saccharomyces cerevisiae, Schizosaccharomyces pombe; source RHEA
CL(15:1(9Z)/20:1(11Z)/15:1(9Z)/20:1(11Z)) => 2-MLCL(15:1(9Z)/0:0/15:1(9Z)/20:1(11Z)); enzyme: Cardiolipin-specific deacylase 1, mitochondrial; found in 2 microbes; source RHEA
CL(15:1(9Z)/20:1(11Z)/15:1(9Z)/20:1(13Z)) => 2-MLCL(15:1(9Z)/20:1(13Z)/15:1(9Z)/0:0); enzyme: Cardiolipin-specific deacylase 1, mitochondrial; found in 2 microbes, among them Saccharomyces cerevisiae, Schizosaccharomyces pombe; source RHEA
CL(15:1(9Z)/20:1(13Z)/15:1(11Z)/20:1(11Z)) => 2-MLCL(15:1(9Z)/0:0/15:1(11Z)/20:1(11Z)); enzyme: Cardiolipin-specific deacylase 1, mitochondrial; found in 2 microbes, among them Saccharomyces cerevisiae, Schizosaccharomyces pombe; source RHEA
CL(15:1(9Z)/20:1(13Z)/15:1(11Z)/20:1(13Z)) => 2-MLCL(15:1(9Z)/0:0/15:1(11Z)/20:1(13Z)); enzyme: Cardiolipin-specific deacylase 1, mitochondrial; found in 2 microbes, among them Saccharomyces cerevisiae, Schizosaccharomyces pombe; source RHEA
CL(15:1(9Z)/20:1(13Z)/15:1(9Z)/20:1(11Z)) => 2-MLCL(15:1(9Z)/20:1(13Z)/15:1(9Z)/0:0); enzyme: Cardiolipin-specific deacylase 1, mitochondrial; found in 2 microbes, among them Saccharomyces cerevisiae, Schizosaccharomyces pombe; source RHEA
CL(15:1(9Z)/20:1(13Z)/15:1(9Z)/20:1(13Z)) => 2-MLCL(15:1(9Z)/0:0/15:1(9Z)/20:1(13Z)); enzyme: Cardiolipin-specific deacylase 1, mitochondrial; found in 2 microbes, among them Saccharomyces cerevisiae, Schizosaccharomyces pombe; source RHEA
CL(16:0/10:0/16:0/10:0) => 2-MLCL(16:0/0:0/16:0/10:0); enzyme: Cardiolipin-specific deacylase 1, mitochondrial; found in 2 microbes, among them Saccharomyces cerevisiae, Schizosaccharomyces pombe; source RHEA
CL(16:0/12:0(3-OH)/16:0/12:0(3-OH)) => 2-MLCL(16:0/12:0(3-OH)/16:0/0:0); enzyme: Cardiolipin-specific deacylase 1, mitochondrial; found in 2 microbes, among them Saccharomyces cerevisiae, Schizosaccharomyces pombe; source RHEA
CL(16:0/12:0/12:0/12:0) => 2-MLCL(16:0/0:0/12:0/12:0); enzyme: Cardiolipin-specific deacylase 1, mitochondrial; found in 2 microbes, among them Saccharomyces cerevisiae, Schizosaccharomyces pombe; source RHEA
CL(16:0/14:0(3-OH)/16:0/14:0(3-OH)) => 2-MLCL(16:0/14:0(3-OH)/16:0/0:0); enzyme: Cardiolipin-specific deacylase 1, mitochondrial; found in 2 microbes, among them Saccharomyces cerevisiae, Schizosaccharomyces pombe; source RHEA
CL(16:0/14:0/14:0/14:0) => 2-MLCL(16:0/14:0/14:0/0:0); enzyme: Cardiolipin-specific deacylase 1, mitochondrial; found in 2 microbes, among them Saccharomyces cerevisiae, Schizosaccharomyces pombe; source RHEA
CL(16:0/14:0/14:0/16:0) => 2-MLCL(16:0/14:0/14:0/0:0); enzyme: Cardiolipin-specific deacylase 1, mitochondrial; found in 2 microbes, among them Saccharomyces cerevisiae, Schizosaccharomyces pombe; source RHEA
CL(16:0/14:0/14:0/16:1(9Z)) => 2-MLCL(16:0/14:0/14:0/0:0); enzyme: Cardiolipin-specific deacylase 1, mitochondrial; found in 2 microbes, among them Saccharomyces cerevisiae, Schizosaccharomyces pombe; source RHEA
CL(16:0/14:0/14:0/18:1(9Z)) => 2-MLCL(16:0/0:0/14:0/18:1(9Z)); enzyme: Cardiolipin-specific deacylase 1, mitochondrial; found in 2 microbes, among them Saccharomyces cerevisiae, Schizosaccharomyces pombe; source RHEA
CL(16:0/14:0/14:0/19:0cycv8c) => 2-MLCL(16:0/14:0/14:0/0:0); enzyme: Cardiolipin-specific deacylase 1, mitochondrial; found in 2 microbes, among them Saccharomyces cerevisiae, Schizosaccharomyces pombe; source RHEA

Reaction type: Deacylation